orotate phosphoribosyltransferase
Rhea reaction RHEA:10380 (part 2 of 2)

Enzyme classification: EC 2.4.2.10, orotate phosphoribosyltransferase
Equation: orotidine 5'-phosphate + diphosphate = orotate + 5-phospho-alpha-D-ribose 1-diphosphate
Left side:
- orotidine 5'-phosphate [orotidine 5'-phosphate(3−)]: CHEBI:57538; formula C10H10N2O11P, charge -3; SMILES O=C([O-])c1cc(=O)[nH]c(=O)n1[C@@H]1O[C@H](COP(=O)([O-])[O-])[C@@H](O)[C@H]1O
- diphosphate [diphosphate(3−)]: CHEBI:33019; formula HO7P2, charge -3; SMILES O=P([O-])([O-])OP(=O)([O-])O
Right side:
- orotate: CHEBI:30839; formula C5H3N2O4, charge -1; SMILES O=C([O-])c1cc(=O)[nH]c(=O)[nH]1
- 5-phospho-alpha-D-ribose 1-diphosphate [5-O-phosphonato-α-D-ribofuranosyl diphosphate(5−)]: CHEBI:58017; formula C5H8O14P3, charge -5; SMILES O=P([O-])([O-])OC[C@H]1O[C@H](OP(=O)([O-])OP(=O)([O-])[O-])[C@H](O)[C@@H]1O
Reaction SMILES (left to right): O=C1C=C(C(=O)[O-])N([C@@H]2O[C@H](COP(=O)([O-])[O-])[C@@H](O)[C@H]2O)C(=O)N1.O=P([O-])([O-])OP(=O)([O-])O>>O=C1C=C(C(=O)[O-])NC(=O)N1.O=P([O-])([O-])OC[C@H]1O[C@H](OP(=O)([O-])OP(=O)([O-])[O-])[C@H](O)[C@@H]1O
Status: approved, chemically balanced.
Gene Ontology function: GO:0004588 orotate phosphoribosyltransferase activity
Cross-references: Reactome R-HSA-73567.6; EcoCyc OROPRIBTRANS-RXN; MetaCyc OROPRIBTRANS-RXN; KEGG R01870

- Methanococcus maripaludis (strain DSM 14266 / JCM 13030 / NBRC 101832 / S2 / LL): pyrE, Orotate phosphoribosyltransferase (Q6LX60; by sequence model)
- Methanocorpusculum labreanum (strain ATCC 43576 / DSM 4855 / Z): pyrE, Orotate phosphoribosyltransferase (A2SQ87; by sequence model)
- Methanoculleus marisnigri (strain ATCC 35101 / DSM 1498 / JR1): pyrE, Orotate phosphoribosyltransferase (A3CU84; by sequence model)
- Methanopyrus kandleri (strain AV19 / DSM 6324 / JCM 9639 / NBRC 100938): pyrE, Orotate phosphoribosyltransferase (P58860; by sequence model)
- Methanosarcina acetivorans (strain ATCC 35395 / DSM 2834 / JCM 12185 / C2A): pyrE, Orotate phosphoribosyltransferase (P58859; by sequence model)
- Methanosarcina mazei (strain ATCC BAA-159 / DSM 3647 / Goe1 / Go1 / JCM 11833 / OCM 88) (Methanosarcina frisia): pyrE, Orotate phosphoribosyltransferase (Q8Q0J4; by sequence model)
- Methanosphaera stadtmanae (strain ATCC 43021 / DSM 3091 / JCM 11832 / MCB-3): pyrE, Orotate phosphoribosyltransferase (Q2NFI3; by sequence model)
- Methanospirillum hungatei JF-1 (strain ATCC 27890 / DSM 864 / NBRC 100397 / JF-1): pyrE, Orotate phosphoribosyltransferase (Q2FPQ2; by sequence model)
- Methanothermobacter thermautotrophicus (strain ATCC 29096 / DSM 1053 / JCM 10044 / NBRC 100330 / Delta H) (Methanobacterium thermoautotrophicum): pyrE, Orotate phosphoribosyltransferase (O27888; by sequence model)
- Methylibium petroleiphilum (strain ATCC BAA-1232 / LMG 22953 / PM1): pyrE, Orotate phosphoribosyltransferase (A2SBW1; by sequence model)
- Methylobacterium nodulans (strain LMG 21967 / CNCM I-2342 / ORS 2060): pyrE, Orotate phosphoribosyltransferase (B8IT23; by sequence model)
- Methylobacterium sp. (strain 4-46): pyrE, Orotate phosphoribosyltransferase (B0UN77; by sequence model)
- Methylococcus capsulatus (strain ATCC 33009 / NCIMB 11132 / Bath): pyrE, Orotate phosphoribosyltransferase (Q8VR31; by sequence model)
- Methylorubrum extorquens (strain CM4 / NCIMB 13688) (Methylobacterium extorquens): pyrE, Orotate phosphoribosyltransferase (B7KVD0; by sequence model)
- Methylorubrum extorquens (strain PA1) (Methylobacterium extorquens): pyrE, Orotate phosphoribosyltransferase (A9VYY9; by sequence model)
- Methylorubrum populi (strain ATCC BAA-705 / NCIMB 13946 / BJ001) (Methylobacterium populi): pyrE, Orotate phosphoribosyltransferase (B1ZJQ5; by sequence model)
- Mus musculus (Mouse): Umps, Uridine 5'-monophosphate synthase (P13439; physiological direction right-to-left; by similarity)
- Mycobacterium avium (strain 104): pyrE, Orotate phosphoribosyltransferase (A0QLX9; by sequence model)
- Mycobacterium bovis (strain ATCC BAA-935 / AF2122/97): pyrE, Orotate phosphoribosyltransferase (P0A5U1; by sequence model)
- Mycobacterium bovis (strain BCG / Pasteur 1173P2): pyrE, Orotate phosphoribosyltransferase (A1KFK3; by sequence model)
- Mycobacterium leprae (strain TN): pyrE, Orotate phosphoribosyltransferase (Q9CB28; by sequence model)
- Mycobacterium tuberculosis (strain ATCC 25177 / H37Ra): pyrE, Orotate phosphoribosyltransferase (A5TZA9; by sequence model)
- Mycobacterium tuberculosis (strain ATCC 25618 / H37Rv): pyrE, Orotate phosphoribosyltransferase (P9WHK9; by sequence model)
- Mycobacterium tuberculosis (strain CDC 1551 / Oshkosh): pyrE, Orotate phosphoribosyltransferase (P9WHK8; by sequence model)
- Naegleria gruberi (Amoeba): UMP, Uridine 5'-monophosphate synthase (Q25566; physiological direction right-to-left; by similarity)
- Natronomonas pharaonis (strain ATCC 35678 / DSM 2160 / CIP 103997 / JCM 8858 / NBRC 14720 / NCIMB 2260 / Gabara) (Halobacterium pharaonis): pyrE, Orotate phosphoribosyltransferase (Q3IT15; by sequence model)
- Neisseria gonorrhoeae (strain ATCC 700825 / FA 1090): pyrE, Orotate phosphoribosyltransferase (Q5FAK5; by sequence model)
- Neisseria gonorrhoeae (strain NCCP11945): pyrE, Orotate phosphoribosyltransferase (B4RNV9; by sequence model)
- Neisseria meningitidis serogroup A / serotype 4A (strain DSM 15465 / Z2491): pyrE, Orotate phosphoribosyltransferase (P65914; by sequence model)
- Neisseria meningitidis serogroup B (strain ATCC BAA-335 / MC58): pyrE, Orotate phosphoribosyltransferase (P65915; by sequence model)
- Neisseria meningitidis serogroup C (strain 053442): pyrE, Orotate phosphoribosyltransferase (A9M1F6; by sequence model)
- Neisseria meningitidis serogroup C / serotype 2a (strain ATCC 700532 / DSM 15464 / FAM18): pyrE, Orotate phosphoribosyltransferase (A1KS25; by sequence model)
- Neurospora crassa (strain ATCC 24698 / 74-OR23-1A / CBS 708.71 / DSM 1257 / FGSC 987): ura-5, Orotate phosphoribosyltransferase (Q7RVF7)
- Nicotiana tabacum (Common tobacco): PYR5-6, Uridine 5'-monophosphate synthase (Q42942)
- Nitratiruptor sp. (strain SB155-2): pyrE, Orotate phosphoribosyltransferase (A6Q639; by sequence model)
- Nitrosococcus oceani (strain ATCC 19707 / BCRC 17464 / JCM 30415 / NCIMB 11848 / C-107): pyrE, Orotate phosphoribosyltransferase (Q3J6V6; by sequence model)
- Nitrosomonas europaea (strain ATCC 19718 / CIP 103999 / KCTC 2705 / NBRC 14298): pyrE, Orotate phosphoribosyltransferase (Q820K1; by sequence model)
- Nitrosospira multiformis (strain ATCC 25196 / NCIMB 11849 / C 71): pyrE, Orotate phosphoribosyltransferase (Q2YCI8; by sequence model)
- Nocardioides sp. (strain ATCC BAA-499 / JS614): pyrE, Orotate phosphoribosyltransferase (A1SPW6; by sequence model)
- Nostoc sp. (strain PCC 7120 / SAG 25.82 / UTEX 2576): pyrE, Orotate phosphoribosyltransferase (Q8YM41; by sequence model); pyrFE, Bifunctional enzyme PyrF/PyrE (Q8YSY4)
- Novosphingobium aromaticivorans (strain ATCC 700278 / DSM 12444 / CCUG 56034 / CIP 105152 / NBRC 16084 / F199): pyrE, Orotate phosphoribosyltransferase (Q2G9W6; by sequence model)
- Oceanobacillus iheyensis (strain DSM 14371 / CIP 107618 / JCM 11309 / KCTC 3954 / HTE831): pyrE, Orotate phosphoribosyltransferase (Q8ER35; by sequence model)
- Oryza sativa subsp. japonica (Rice): UMPS2, Uridine 5'-monophosphate synthase (Q8RZA1); UMPS1, Uridine 5'-monophosphate synthase (Q9LDN2)
- Parvibaculum lavamentivorans (strain DS-1 / DSM 13023 / NCIMB 13966): pyrE, Orotate phosphoribosyltransferase (A7HX43; by sequence model)
- Pasteurella multocida (strain Pm70): pyrE, Orotate phosphoribosyltransferase (Q9CJW4; by sequence model)
- Pectobacterium carotovorum subsp. carotovorum (strain PC1): pyrE, Orotate phosphoribosyltransferase (C6DIC6; by sequence model)
- Pelotomaculum thermopropionicum (strain DSM 13744 / JCM 10971 / SI): pyrE, Orotate phosphoribosyltransferase (A5D197; by sequence model)
- Phenylobacterium zucineum (strain HLK1): pyrE, Orotate phosphoribosyltransferase (B4RCV1; by sequence model)
- Phocaeicola vulgatus (strain ATCC 8482 / DSM 1447 / JCM 5826 / CCUG 4940 / NBRC 14291 / NCTC 11154) (Bacteroides vulgatus): pyrE, Orotate phosphoribosyltransferase (A6KYP1; by sequence model)
- Photobacterium profundum (strain SS9): pyrE, Orotate phosphoribosyltransferase (Q6LVN7; by sequence model)
- Photorhabdus laumondii subsp. laumondii (strain DSM 15139 / CIP 105565 / TT01) (Photorhabdus luminescens subsp. laumondii): pyrE, Orotate phosphoribosyltransferase (Q7MY25; by sequence model)
- Picrophilus torridus (strain ATCC 700027 / DSM 9790 / JCM 10055 / NBRC 100828 / KAW 2/3): pyrE, Orotate phosphoribosyltransferase (Q6L2K9; by sequence model)
- Podospora anserina (Pleurage anserina): URA5, Orotate phosphoribosyltransferase (P08309)
- Polaromonas naphthalenivorans (strain CJ2): pyrE, Orotate phosphoribosyltransferase (A1VIL5; by sequence model)
- Polynucleobacter asymbioticus (strain DSM 18221 / CIP 109841 / QLW-P1DMWA-1) (Polynucleobacter necessarius subsp. asymbioticus): pyrE, Orotate phosphoribosyltransferase (A4T0F4; by sequence model)
- Polynucleobacter necessarius subsp. necessarius (strain STIR1): pyrE, Orotate phosphoribosyltransferase (B1XSI4; by sequence model)
- Pongo abelii (Sumatran orangutan) (Pongo pygmaeus abelii): UMPS, Uridine 5'-monophosphate synthase (Q5R514; physiological direction right-to-left; by similarity)
- Porphyromonas gingivalis (strain ATCC BAA-308 / W83): pyrE, Orotate phosphoribosyltransferase (Q7MUX4; by sequence model)
- Prochlorococcus marinus (strain MIT 9211): pyrE, Orotate phosphoribosyltransferase (A9BDP7; by sequence model)
- Prochlorococcus marinus (strain MIT 9303): pyrE, Orotate phosphoribosyltransferase (A2CCL7; by sequence model)
- Prochlorococcus marinus (strain MIT 9313): pyrE, Orotate phosphoribosyltransferase (Q7V4S7; by sequence model)
- Prochlorococcus marinus (strain MIT 9515): pyrE, Orotate phosphoribosyltransferase (A2BUQ6; by sequence model)
- Prochlorococcus marinus (strain NATL1A): pyrE, Orotate phosphoribosyltransferase (A2C0A9; by sequence model)
- Prochlorococcus marinus (strain SARG / CCMP1375 / SS120): pyrE, Orotate phosphoribosyltransferase (Q7VDR1; by sequence model)
- Prosthecochloris aestuarii (strain DSM 271 / SK 413): pyrE, Orotate phosphoribosyltransferase (B4S5W8; by sequence model)
- Proteus mirabilis (strain HI4320): pyrE, Orotate phosphoribosyltransferase (B4F0W4; by sequence model)
- Pseudoalteromonas translucida (strain TAC 125): pyrE, Orotate phosphoribosyltransferase (Q3IJI1; by sequence model)
- Pseudomonas aeruginosa (strain ATCC 15692 / DSM 22644 / CIP 104116 / JCM 14847 / LMG 12228 / 1C / PRS 101 / PAO1): pyrE, Orotate phosphoribosyltransferase (P50587; by sequence model)
- Pseudomonas aeruginosa (strain LESB58): pyrE, Orotate phosphoribosyltransferase (B7V5M2; by sequence model)
- Pseudomonas aeruginosa (strain UCBPP-PA14): pyrE, Orotate phosphoribosyltransferase (Q02E31; by sequence model)
- Pseudomonas entomophila (strain DSM 28517 / CCUG 61470 / CECT 7985 / L48): pyrE, Orotate phosphoribosyltransferase (Q1I2T8; by sequence model)
- Pseudomonas fluorescens (strain ATCC BAA-477 / NRRL B-23932 / Pf-5): pyrE, Orotate phosphoribosyltransferase (Q4K3R9; by sequence model)
- Pseudomonas fluorescens (strain Pf0-1): pyrE, Orotate phosphoribosyltransferase (Q3K4M3; by sequence model)
- Pseudomonas fluorescens (strain SBW25): pyrE, Orotate phosphoribosyltransferase (C3K476; by sequence model)
- Pseudomonas paraeruginosa (strain DSM 24068 / PA7) (Pseudomonas aeruginosa (strain PA7)): pyrE, Orotate phosphoribosyltransferase (A6VED8; by sequence model)
- Pseudomonas putida (strain ATCC 47054 / DSM 6125 / CFBP 8728 / NCIMB 11950 / KT2440): pyrE, Orotate phosphoribosyltransferase (Q88C92; by sequence model)
- Pseudomonas putida (strain ATCC 700007 / DSM 6899 / JCM 31910 / BCRC 17059 / LMG 24140 / F1): pyrE, Orotate phosphoribosyltransferase (A5WB07; by sequence model)
- Pseudomonas putida (strain GB-1): pyrE, Orotate phosphoribosyltransferase (B0KQ92; by sequence model)
- Pseudomonas putida (strain W619): pyrE, Orotate phosphoribosyltransferase (B1J4L6; by sequence model)
- Pseudomonas savastanoi pv. phaseolicola (strain 1448A / Race 6) (Pseudomonas syringae pv. phaseolicola (strain 1448A / Race 6)): pyrE, Orotate phosphoribosyltransferase (Q48Q10; by sequence model)
- Pseudomonas syringae pv. syringae (strain B728a): pyrE, Orotate phosphoribosyltransferase (Q4ZZY3; by sequence model)
- Pseudomonas syringae pv. tomato (strain ATCC BAA-871 / DC3000): pyrE, Orotate phosphoribosyltransferase (Q88BD7; by sequence model)
- Pyrobaculum aerophilum (strain ATCC 51768 / DSM 7523 / JCM 9630 / CIP 104966 / NBRC 100827 / IM2): pyrE, Orotate phosphoribosyltransferase (Q8ZTG3; by sequence model)
- Pyrobaculum arsenaticum (strain DSM 13514 / JCM 11321 / PZ6): pyrE, Orotate phosphoribosyltransferase (A4WLH7; by sequence model)
- Pyrobaculum calidifontis (strain DSM 21063 / JCM 11548 / VA1): pyrE, Orotate phosphoribosyltransferase (A3MX27; by sequence model)
- Pyrobaculum islandicum (strain DSM 4184 / JCM 9189 / GEO3): pyrE, Orotate phosphoribosyltransferase (A1RRV2; by sequence model)
- Pyrococcus abyssi: pyrE, Orotate phosphoribosyltransferase (P0CL78; by sequence model)
- Pyrococcus abyssi (strain GE5 / Orsay): pyrE, Orotate phosphoribosyltransferase (P0CL79; by sequence model)
- Pyrococcus furiosus (strain ATCC 43587 / DSM 3638 / JCM 8422 / Vc1): pyrE, Orotate phosphoribosyltransferase (P58861; by sequence model)
- Pyrococcus horikoshii (strain ATCC 700860 / DSM 12428 / JCM 9974 / NBRC 100139 / OT-3): pyrE, Orotate phosphoribosyltransferase (O58855; by sequence model)
- Ralstonia nicotianae (strain ATCC BAA-1114 / GMI1000) (Ralstonia solanacearum): pyrE, Orotate phosphoribosyltransferase (Q8Y342; by sequence model)
- Ralstonia pickettii (strain 12J): pyrE, Orotate phosphoribosyltransferase (B2UD27; by sequence model)
- Rhizobium etli (strain ATCC 51251 / DSM 11541 / JCM 21823 / NBRC 15573 / CFN 42): pyrE, Orotate phosphoribosyltransferase (Q2KCZ1; by sequence model)
- Rhizobium etli (strain CIAT 652): pyrE, Orotate phosphoribosyltransferase (B3Q0A6; by sequence model)
- Rhizobium johnstonii (strain DSM 114642 / LMG 32736 / 3841) (Rhizobium leguminosarum bv. viciae): pyrE, Orotate phosphoribosyltransferase (Q1MM09; by sequence model)
- Rhizobium leguminosarum bv. trifolii: pyrE, Orotate phosphoribosyltransferase (P42719)
- Rhizobium leguminosarum bv. trifolii (strain WSM2304): pyrE, Orotate phosphoribosyltransferase (B5ZNS6; by sequence model)
- Rhizobium meliloti (strain 1021) (Ensifer meliloti) (Sinorhizobium meliloti): pyrE, Orotate phosphoribosyltransferase (Q92SC6; by sequence model)
- Rhizobium rhizogenes (strain K84 / ATCC BAA-868) (Agrobacterium radiobacter): pyrE, Orotate phosphoribosyltransferase (B9J8H7; by sequence model)
- Rhizorhabdus wittichii (strain DSM 6014 / CCUG 31198 / JCM 15750 / NBRC 105917 / EY 4224 / RW1) (Sphingomonas wittichii): pyrE, Orotate phosphoribosyltransferase (A5VD53; by sequence model)
- Rhodopirellula baltica (strain DSM 10527 / NCIMB 13988 / SH1): pyrE, Orotate phosphoribosyltransferase (Q7UYX5; by sequence model)
- Rhodopseudomonas palustris (strain ATCC BAA-98 / CGA009): pyrE, Orotate phosphoribosyltransferase (Q6N0N8; by sequence model)
- Rhodopseudomonas palustris (strain BisB18): pyrE, Orotate phosphoribosyltransferase (Q20WV6; by sequence model)
- Rhodopseudomonas palustris (strain BisB5): pyrE, Orotate phosphoribosyltransferase (Q13CJ6; by sequence model)
- Rhodopseudomonas palustris (strain HaA2): pyrE, Orotate phosphoribosyltransferase (Q2J1V2; by sequence model)
- Rhodopseudomonas palustris (strain TIE-1): pyrE, Orotate phosphoribosyltransferase (B3QC92; by sequence model)
- Roseobacter denitrificans (strain ATCC 33942 / OCh 114) (Erythrobacter sp. (strain OCh 114)) (Roseobacter denitrificans): pyrE, Orotate phosphoribosyltransferase (Q163V5; by sequence model)
- Ruegeria pomeroyi (strain ATCC 700808 / DSM 15171 / DSS-3) (Silicibacter pomeroyi): pyrE, Orotate phosphoribosyltransferase (Q5LQ42; by sequence model)
- Ruegeria sp. (strain TM1040) (Silicibacter sp.): pyrE, Orotate phosphoribosyltransferase (Q1GFQ6; by sequence model)
- Ruthia magnifica subsp. Calyptogena magnifica: pyrE, Orotate phosphoribosyltransferase (A1AXP4; by sequence model)
- Saccharolobus solfataricus (strain ATCC 35092 / DSM 1617 / JCM 11322 / P2) (Sulfolobus solfataricus): pyrE, Orotate phosphoribosyltransferase (Q9UX09; by sequence model)
- Saccharomyces cerevisiae (strain ATCC 204508 / S288c) (Baker's yeast): URA5, Orotate phosphoribosyltransferase 1 (P13298); URA10, Orotate phosphoribosyltransferase 2 (P30402; physiological direction right-to-left; curator inference; PMID:2182197)
- Saccharophagus degradans (strain 2-40 / ATCC 43961 / DSM 17024): pyrE, Orotate phosphoribosyltransferase (Q21EF2; by sequence model)
- Salmonella agona (strain SL483): pyrE, Orotate phosphoribosyltransferase (B5EXE6; by sequence model)
- Salmonella arizonae (strain ATCC BAA-731 / CDC346-86 / RSK2980): pyrE, Orotate phosphoribosyltransferase (A9MKN3; by sequence model)
- Salmonella choleraesuis (strain SC-B67): pyrE, Orotate phosphoribosyltransferase (Q57IA0; by sequence model)
- Salmonella dublin (strain CT_02021853): pyrE, Orotate phosphoribosyltransferase (B5FM65; by sequence model)
- Salmonella enteritidis PT4 (strain P125109): pyrE, Orotate phosphoribosyltransferase (B5R5G6; by sequence model)
- Salmonella gallinarum (strain 287/91 / NCTC 13346): pyrE, Orotate phosphoribosyltransferase (B5RG81; by sequence model)
- Salmonella heidelberg (strain SL476): pyrE, Orotate phosphoribosyltransferase (B4T9Y5; by sequence model)
- Salmonella newport (strain SL254): pyrE, Orotate phosphoribosyltransferase (B4SXE3; by sequence model)
- Salmonella paratyphi A (strain AKU_12601): pyrE, Orotate phosphoribosyltransferase (B5BI16; by sequence model)
- Salmonella paratyphi A (strain ATCC 9150 / SARB42): pyrE, Orotate phosphoribosyltransferase (Q5PC26; by sequence model)
- Salmonella paratyphi B (strain ATCC BAA-1250 / SPB7): pyrE, Orotate phosphoribosyltransferase (A9MVN7; by sequence model)
- Salmonella paratyphi C (strain RKS4594): pyrE, Orotate phosphoribosyltransferase (C0Q1X4; by sequence model)
- Salmonella schwarzengrund (strain CVM19633): pyrE, Orotate phosphoribosyltransferase (B4TZY3; by sequence model)
- Salmonella typhi: pyrE, Orotate phosphoribosyltransferase (Q8Z2H5; by sequence model)
- Salmonella typhimurium (strain LT2 / SGSC1412 / ATCC 700720): pyrE, Orotate phosphoribosyltransferase (P08870; by sequence model)
- Schizosaccharomyces pombe (strain 972 / ATCC 24843) (Fission yeast): ura5, Orotate phosphoribosyltransferase (O94331)
- Serratia proteamaculans (strain 568): pyrE, Orotate phosphoribosyltransferase (A8GLE9; by sequence model)
- Shewanella oneidensis (strain ATCC 700550 / JCM 31522 / CIP 106686 / LMG 19005 / NCIMB 14063 / MR-1): pyrE, Orotate phosphoribosyltransferase (Q8E9L5; by sequence model)
- Shigella boydii serotype 18 (strain CDC 3083-94 / BS512): pyrE, Orotate phosphoribosyltransferase (B2TTV6; by sequence model)
- Shigella boydii serotype 4 (strain Sb227): pyrE, Orotate phosphoribosyltransferase (Q31UY4; by sequence model)
- Shigella dysenteriae serotype 1 (strain Sd197): pyrE, Orotate phosphoribosyltransferase (Q329L4; by sequence model)
- Shigella flexneri: pyrE, Orotate phosphoribosyltransferase (Q83J15; by sequence model)
- Shigella flexneri serotype 5b (strain 8401): pyrE, Orotate phosphoribosyltransferase (Q0SYG9; by sequence model)
- Shigella sonnei (strain Ss046): pyrE, Orotate phosphoribosyltransferase (Q3YW04; by sequence model)
- Sinorhizobium fredii (strain NBRC 101917 / NGR234): pyrE, Orotate phosphoribosyltransferase (C3MF81; by sequence model)
- Sinorhizobium medicae (strain WSM419) (Ensifer medicae): pyrE, Orotate phosphoribosyltransferase (A6U5N7; by sequence model)
- Sorangium cellulosum (strain So ce56) (Polyangium cellulosum (strain So ce56)): pyrE, Orotate phosphoribosyltransferase (A9GUD3; by sequence model)
- Sordaria macrospora (strain ATCC MYA-333 / DSM 997 / K(L3346) / K-hell): URA5, Orotate phosphoribosyltransferase (P18904)
- Sphingopyxis alaskensis (strain DSM 13593 / LMG 18877 / RB2256) (Sphingomonas alaskensis): pyrE, Orotate phosphoribosyltransferase (Q1GTA2; by sequence model)
- Staphylococcus aureus (strain COL): pyrE, Orotate phosphoribosyltransferase (Q5HGM7; by sequence model)
- Staphylococcus aureus (strain MRSA252): pyrE, Orotate phosphoribosyltransferase (Q6GHN0; by sequence model)
- Staphylococcus aureus (strain MSSA476): pyrE, Orotate phosphoribosyltransferase (Q6GA08; by sequence model)
- Staphylococcus aureus (strain MW2): pyrE, Orotate phosphoribosyltransferase (Q8NX25; by sequence model)
- Staphylococcus aureus (strain Mu50 / ATCC 700699): pyrE, Orotate phosphoribosyltransferase (P65916; by sequence model)
- Staphylococcus aureus (strain N315): pyrE, Orotate phosphoribosyltransferase (P99144; by sequence model)
- Staphylococcus epidermidis (strain ATCC 12228 / FDA PCI 1200): pyrE, Orotate phosphoribosyltransferase (Q8CSW7; by sequence model)
- Staphylococcus epidermidis (strain ATCC 35984 / DSM 28319 / BCRC 17069 / CCUG 31568 / BM 3577 / RP62A): pyrE, Orotate phosphoribosyltransferase (Q5HPY6; by sequence model)
- Staphylococcus haemolyticus (strain JCSC1435): pyrE, Orotate phosphoribosyltransferase (Q4L5Q7; by sequence model)
- Staphylococcus saprophyticus subsp. saprophyticus (strain ATCC 15305 / DSM 20229 / NCIMB 8711 / NCTC 7292 / S-41): pyrE, Orotate phosphoribosyltransferase (Q49WY6; by sequence model)
- Staphylothermus marinus (strain ATCC 43588 / DSM 3639 / JCM 9404 / F1): pyrE, Orotate phosphoribosyltransferase (A3DM49; by sequence model)
- Stenotrophomonas maltophilia (strain K279a): pyrE, Orotate phosphoribosyltransferase (B2FJX2; by sequence model)
- Stenotrophomonas maltophilia (strain R551-3): pyrE, Orotate phosphoribosyltransferase (B4STF6; by sequence model)
- Streptococcus agalactiae serotype III (strain NEM316): pyrE, Orotate phosphoribosyltransferase (P65917; by sequence model)
- Streptococcus agalactiae serotype Ia (strain ATCC 27591 / A909 / CDC SS700): pyrE, Orotate phosphoribosyltransferase (Q3K146; by sequence model)
- Streptococcus agalactiae serotype V (strain ATCC BAA-611 / 2603 V/R): pyrE, Orotate phosphoribosyltransferase (P65918; by sequence model)
- Streptococcus gordonii (strain Challis / ATCC 35105 / BCRC 15272 / CH1 / DL1 / V288): pyrE, Orotate phosphoribosyltransferase (A8AXM7; by sequence model)
- Streptococcus mutans serotype c (strain ATCC 700610 / UA159): pyrE, Orotate phosphoribosyltransferase (Q8DTV2; by sequence model)
- Streptococcus pneumoniae (strain ATCC BAA-255 / R6): pyrE, Orotate phosphoribosyltransferase (Q8DQL5; by sequence model)
- Streptococcus pneumoniae serotype 19F (strain G54): pyrE, Orotate phosphoribosyltransferase (B5E302)
- Streptococcus pneumoniae serotype 2 (strain D39 / NCTC 7466): pyrE, Orotate phosphoribosyltransferase (Q04LJ2; by sequence model)
- Streptococcus pneumoniae serotype 4 (strain ATCC BAA-334 / TIGR4): pyrE, Orotate phosphoribosyltransferase (P0CB78; by sequence model)
- Streptococcus pyogenes serotype M1: pyrE, Orotate phosphoribosyltransferase (Q9A076; by sequence model)
- Streptococcus pyogenes serotype M12 (strain MGAS2096): pyrE, Orotate phosphoribosyltransferase (Q1JC80; by sequence model)
- Streptococcus pyogenes serotype M12 (strain MGAS9429): pyrE, Orotate phosphoribosyltransferase (Q1JM64; by sequence model)
- Streptococcus pyogenes serotype M18 (strain MGAS8232): pyrE, Orotate phosphoribosyltransferase (P65920; by sequence model)
- Streptococcus pyogenes serotype M2 (strain MGAS10270): pyrE, Orotate phosphoribosyltransferase (Q1JHA9; by sequence model)
- Streptococcus pyogenes serotype M28 (strain MGAS6180): pyrE, Orotate phosphoribosyltransferase (Q48U09; by sequence model)
- Streptococcus pyogenes serotype M3 (strain ATCC BAA-595 / MGAS315): pyrE, Orotate phosphoribosyltransferase (P0DD68; by sequence model)
- Streptococcus pyogenes serotype M3 (strain SSI-1): pyrE, Orotate phosphoribosyltransferase (P0DD69; by sequence model)
- Streptococcus pyogenes serotype M4 (strain MGAS10750): pyrE, Orotate phosphoribosyltransferase (Q1J728; by sequence model)
- Streptococcus pyogenes serotype M5 (strain Manfredo): pyrE, Orotate phosphoribosyltransferase (A2RF04; by sequence model)
- Streptococcus pyogenes serotype M6 (strain ATCC BAA-946 / MGAS10394): pyrE, Orotate phosphoribosyltransferase (Q5XCK7; by sequence model)
- Streptococcus sanguinis (strain SK36): pyrE, Orotate phosphoribosyltransferase (A3CN88; by sequence model)
- Streptococcus thermophilus (strain ATCC BAA-250 / LMG 18311): pyrE, Orotate phosphoribosyltransferase (Q5M4H9; by sequence model)
- Streptococcus thermophilus (strain ATCC BAA-491 / LMD-9): pyrE, Orotate phosphoribosyltransferase (Q03KS5; by sequence model)
- Streptococcus thermophilus (strain CNRZ 1066): pyrE, Orotate phosphoribosyltransferase (Q5LZW8; by sequence model)
- Streptomyces avermitilis (strain ATCC 31267 / DSM 46492 / JCM 5070 / NBRC 14893 / NCIMB 12804 / NRRL 8165 / MA-4680): pyrE, Orotate phosphoribosyltransferase (Q82EU1; by sequence model)
- Streptomyces coelicolor (strain ATCC BAA-471 / A3(2) / M145): pyrE, Orotate phosphoribosyltransferase (Q9X8R7; by sequence model)
- Stutzerimonas stutzeri (strain A1501) (Pseudomonas stutzeri): pyrE, Orotate phosphoribosyltransferase (A4VGS1; by sequence model)
- Sulfolobus acidocaldarius (strain ATCC 33909 / DSM 639 / JCM 8929 / NBRC 15157 / NCIMB 11770): pyrE, Orotate phosphoribosyltransferase (O08359; by sequence model)
- Sulfurimonas denitrificans (strain ATCC 33889 / DSM 1251) (Thiomicrospira denitrificans (strain ATCC 33889 / DSM 1251)): pyrE, Orotate phosphoribosyltransferase (Q30NT9; by sequence model)
- Sulfurisphaera tokodaii (strain DSM 16993 / JCM 10545 / NBRC 100140 / 7) (Sulfolobus tokodaii): pyrE, Orotate phosphoribosyltransferase (Q970X1; by sequence model)
- Sulfurovum sp. (strain NBC37-1): pyrE, Orotate phosphoribosyltransferase (A6Q687; by sequence model)
- Synechococcus sp. (strain CC9605): pyrE, Orotate phosphoribosyltransferase (Q3AN25; by sequence model)
- Synechococcus sp. (strain CC9902): pyrE, Orotate phosphoribosyltransferase (Q3B095; by sequence model)
- Synechocystis sp. (strain ATCC 27184 / PCC 6803 / Kazusa): pyrE, Orotate phosphoribosyltransferase (Q55574; by sequence model)
- Teredinibacter turnerae (strain ATCC 39867 / T7901): pyrE, Orotate phosphoribosyltransferase (C5BLH1; by sequence model)
- Thermoanaerobacter pseudethanolicus (strain ATCC 33223 / 39E) (Clostridium thermohydrosulfuricum): pyrE, Orotate phosphoribosyltransferase (B0KA31; by sequence model)
- Thermoanaerobacter sp. (strain X514): pyrE, Orotate phosphoribosyltransferase (B0K2E4; by sequence model)
- Thermococcus gammatolerans (strain DSM 15229 / JCM 11827 / EJ3): pyrE, Orotate phosphoribosyltransferase (C5A1Y3; by sequence model)
- Thermococcus kodakarensis (strain ATCC BAA-918 / JCM 12380 / KOD1) (Pyrococcus kodakaraensis (strain KOD1)): pyrE, Orotate phosphoribosyltransferase (Q5JHF4; by sequence model)
- Thermoplasma acidophilum (strain ATCC 25905 / DSM 1728 / JCM 9062 / NBRC 15155 / AMRC-C165): pyrE, Orotate phosphoribosyltransferase (Q9HM15; by sequence model)
- Thermoplasma volcanium (strain ATCC 51530 / DSM 4299 / JCM 9571 / NBRC 15438 / GSS1): pyrE, Orotate phosphoribosyltransferase (Q97CT9; by sequence model)
- Thermosipho melanesiensis (strain DSM 12029 / CIP 104789 / BI429): pyrE, Orotate phosphoribosyltransferase (A6LJP2; by sequence model)
- Thermosynechococcus vestitus (strain NIES-2133 / IAM M-273 / BP-1): pyrE, Orotate phosphoribosyltransferase (Q8DHW5; by sequence model)
- Thermotoga maritima (strain ATCC 43589 / DSM 3109 / JCM 10099 / NBRC 100826 / MSB8): pyrE, Orotate phosphoribosyltransferase (Q9WYG6; by sequence model)
- Thermotoga neapolitana (strain ATCC 49049 / DSM 4359 / NBRC 107923 / NS-E): pyrE, Orotate phosphoribosyltransferase (B9KBW7; by sequence model)
- Thermotoga petrophila (strain ATCC BAA-488 / DSM 13995 / JCM 10881 / RKU-1): pyrE, Orotate phosphoribosyltransferase (A5IK86; by sequence model)
- Thermotoga sp. (strain RQ2): pyrE, Orotate phosphoribosyltransferase (B1L9F7; by sequence model)
- Thermus thermophilus: pyrE, Orotate phosphoribosyltransferase (P61499; by sequence model)
- Thermus thermophilus (strain ATCC 27634 / DSM 579 / HB8): pyrE, Orotate phosphoribosyltransferase (Q5SHI8; by sequence model)
- Thioalkalivibrio sulfidiphilus (strain HL-EbGR7): pyrE, Orotate phosphoribosyltransferase (B8GTF1; by sequence model)
- Thiobacillus denitrificans (strain ATCC 25259 / T1): pyrE, Orotate phosphoribosyltransferase (Q3SM42; by sequence model)
- Trichoderma reesei (Filamentous fungus) (Hypocrea jecorina): ura5, Orotate phosphoribosyltransferase (P21846)
- Tropheryma whipplei (strain TW08/27) (Whipple's bacillus): pyrE, Orotate phosphoribosyltransferase (Q83H88; by sequence model)
- Tropheryma whipplei (strain Twist) (Whipple's bacillus): pyrE, Orotate phosphoribosyltransferase (Q83FI4; by sequence model)
- Vesicomyosocius okutanii subsp. Calyptogena okutanii (strain HA): pyrE, Orotate phosphoribosyltransferase (A5CVN5; by sequence model)
- Vibrio atlanticus (strain LGP32) (Vibrio splendidus (strain Mel32)): pyrE, Orotate phosphoribosyltransferase (B7VHJ8; by sequence model)
- Vibrio cholerae serotype O1 (strain ATCC 39315 / El Tor Inaba N16961): pyrE, Orotate phosphoribosyltransferase (Q9KVD5; by sequence model)
- Vibrio parahaemolyticus serotype O3:K6 (strain RIMD 2210633): pyrE, Orotate phosphoribosyltransferase (Q87T92; by sequence model)
- Vibrio vulnificus (strain CMCP6): pyrE, Orotate phosphoribosyltransferase (Q8DDX5; by sequence model)
- Vibrio vulnificus (strain YJ016): pyrE, Orotate phosphoribosyltransferase (Q7MPT2; by sequence model)
- Wolinella succinogenes (strain ATCC 29543 / DSM 1740 / CCUG 13145 / JCM 31913 / LMG 7466 / NCTC 11488 / FDC 602W) (Vibrio succinogenes): pyrE, Orotate phosphoribosyltransferase (Q7MAD7; by sequence model)
- Xanthomonas campestris pv. campestris (strain 8004): pyrE, Orotate phosphoribosyltransferase (Q4UPQ3; by sequence model)
- Xanthomonas campestris pv. campestris (strain ATCC 33913 / DSM 3586 / NCPPB 528 / LMG 568 / P 25): pyrE, Orotate phosphoribosyltransferase (Q8P469; by sequence model)
- Xanthomonas campestris pv. campestris (strain B100): pyrE, Orotate phosphoribosyltransferase (B0RXL2; by sequence model)
- Xanthomonas citri pv. citri (strain 306): pyrE, Orotate phosphoribosyltransferase (Q8PFS5; by sequence model)
- Xanthomonas euvesicatoria pv. vesicatoria (strain 85-10) (Xanthomonas campestris pv. vesicatoria): pyrE, Orotate phosphoribosyltransferase (Q3BNB6; by sequence model)
- Xanthomonas oryzae pv. oryzae (strain MAFF 311018): pyrE, Orotate phosphoribosyltransferase (Q2P898; by sequence model)
- Xylella fastidiosa (strain 9a5c): pyrE, Orotate phosphoribosyltransferase (Q9PGZ3; by sequence model)
- Xylella fastidiosa (strain M12): pyrE, Orotate phosphoribosyltransferase (B0U1J0; by sequence model)
- Xylella fastidiosa (strain M23): pyrE, Orotate phosphoribosyltransferase (B2I6N0; by sequence model)
- Xylella fastidiosa (strain Temecula1 / ATCC 700964): pyrE, Orotate phosphoribosyltransferase (Q87F16; by sequence model)
- Yarrowia lipolytica (strain CLIB 122 / E 150) (Yeast) (Candida lipolytica): URA5, Orotate phosphoribosyltransferase (P41923)
- Yersinia enterocolitica serotype O:8 / biotype 1B (strain NCTC 13174 / 8081): pyrE, Orotate phosphoribosyltransferase (A1JHW8; by sequence model)
- Yersinia pestis: pyrE, Orotate phosphoribosyltransferase (Q8ZJP7; by sequence model)
- Yersinia pestis (strain Pestoides F): pyrE, Orotate phosphoribosyltransferase (A4TSE1; by sequence model)
- Yersinia pestis bv. Antiqua (strain Angola): pyrE, Orotate phosphoribosyltransferase (A9R670; by sequence model)
- Yersinia pestis bv. Antiqua (strain Antiqua): pyrE, Orotate phosphoribosyltransferase (Q1C263; by sequence model)
- Yersinia pestis bv. Antiqua (strain Nepal516): pyrE, Orotate phosphoribosyltransferase (Q1CCZ8; by sequence model)
- Yersinia pseudotuberculosis serotype I (strain IP32953): pyrE, Orotate phosphoribosyltransferase (Q66GE0; by sequence model)
- Yersinia pseudotuberculosis serotype IB (strain PB1/+): pyrE, Orotate phosphoribosyltransferase (B2JYM9; by sequence model)
- Yersinia pseudotuberculosis serotype O:1b (strain IP 31758): pyrE, Orotate phosphoribosyltransferase (A7FCT0; by sequence model)
- Yersinia pseudotuberculosis serotype O:3 (strain YPIII): pyrE, Orotate phosphoribosyltransferase (B1JQX7; by sequence model)

Literature: PMID:6893554, PMID:19645718, PMID:14392174, PMID:692383
